Arsenic (part 1 of 6)
Rattus norvegicus, Comparative Toxicogenomics Database, MeSH D001151

Arsenic results in decreased expression of mRNA:
- Acta1, Actb, Cdc20, Eno1, Fads2, Ldha, Myl9, Pgk1, Ramp1, Tpi1 (PMID 18315880)
- Cyp11a1, Cyp17a1, Hsd17b3, Hsd3b1 (PMID 36813806)
- Ube2d1, Ube2d2, Ube2d2b (PMID 24212999)
- Cldn11, Ocln (PMID 28829631)
- Cyp19a1, Star (PMID 36068745)
- Gap43, Ngf (PMID 23600209)
- Nos2, Nos3 (PMID 22120977)
- Bcl2 (PMID 32246071)
- Bdnf (PMID 28903487)
- Esr2 (PMID 27338438)
- Glrx (PMID 36528894)
- Sod2 (PMID 22434702)

Arsenic results in increased expression of protein:
- Atp5f1b, Calm1, Calm2, Calm3, Cox5a, Prxl2a, Spata18 (PMID 34352348)
- Cybb, Il1b, Il6, Ncf1, Nox4, Tgfb1, Tnf (PMID 24348802)
- Bax, Casp3, Casp9, Gpt, Ptgs2 (PMID 36850985)
- Bcl2, Bcl2l1 (PMID 11756236)
- Bmp2, Bmpr2 (PMID 28903487)
- Ager (PMID 29155576)
- App (PMID 25288670)
- Brf1 (PMID 37021545)
- Dnmt3a (PMID 36068745)
- Rela (PMID 25062976)
- TRX2 (PMID 36528894)

Arsenic results in increased expression of mRNA:
- Akr1b15, Anpep, C1s, Ccl7, Cox6a2, Cst3, Ctsk, Dpp7, Enpp3, Gpnmb, Id1, Mmp2, Nudt4, Slc6a4 (PMID 18315880)
- Acta2, Ccn2, Fn1, Tgfb1 (PMID 24348802)
- H3c15, Hist1h2ah, H3c1 (PMID 37021545)
- Txn1, Txnrd1 (PMID 36528894)
- Bax (PMID 36813806)
- Casp3 (PMID 32246071)
- Dnmt1 (PMID 9380733)
- Dnmt3a (PMID 36068745)

Arsenic results in decreased expression of protein:
- Cyp17a1, Cyp19a1, Nr5a1, Star (PMID 36068745)
- Fshb, Lhb (PMID 36813806)
- Alad (PMID 19966145)
- Bax (PMID 11756236)
- Bcl2 (PMID 36850985)
- Bdnf (PMID 28903487)
- Dnmt1 (PMID 9380733)
- Krt1 (PMID 34352348)
- Th (PMID 22704994)

Arsenic affects the expression of mRNA:
- Cox6a2, Cryab, Gpnmb, Id1, Il1rl1, Ldha, Mmp11, Pgk1, Tpi1 (PMID 18315880)
- Nr5a1 (PMID 36068745)

Arsenic results in decreased activity of protein:
- Cyp2e1, CYP3A4 (PMID 19932728)
- Ache (PMID 21898718)
- Alad (PMID 20587388)
- Cat (PMID 21219961)
- G6pd (PMID 21864513)
- Gsr (PMID 20114059)
- Nos3 (PMID 22120977)
- Ogdh (PMID 24295472)

Arsenic results in increased expression of protein modified form:
- Smad2, Smad3 (PMID 24348802)
- App (PMID 29155576)

Arsenic results in increased activity of protein:
- Bace1 (PMID 29155576)
- Casp3 (PMID 20114059)
- Gpt (PMID 25062976)

Arsenic results in increased cleavage of protein:
- App (PMID 29155576)
- Parp1 (PMID 28903487)

Arsenic results in decreased phosphorylation of protein:
- Ntrk2 (PMID 28903487)
- Ptk2 (PMID 18215454)

Arsenic results in increased phosphorylation of protein:
- Smad1, Smad5 (PMID 28903487)

Arsenic affects the activity of protein:
- Cat (PMID 22434702)

Arsenic affects the methylation of promoter:
- Nr5a1 (PMID 36068745)

Interactions in context:
- ABCC2 protein results in increased transport of Arsenic (PMID 25752797)
- Arsenic promotes the reaction [quinalphos results in decreased activity of ACHE protein] (PMID 32270456)
- quinalphos promotes the reaction [Arsenic results in decreased activity of ACHE protein] (PMID 32270456)
- [[sodium arsenite results in increased abundance of Arsenic] co-treated with [Sodium Fluoride results in increased abundance of Fluorides]] results in decreased activity of ACHE protein (PMID 33609566)
- [sodium arsenite results in increased abundance of Arsenic] which results in decreased activity of ACHE protein (PMID 29233033)
- [sodium arsenite results in increased abundance of Arsenic] which results in increased activity of ACHE protein (PMID 39079579)
- Vitamin E inhibits the reaction [[sodium arsenite results in increased abundance of Arsenic] which results in decreased activity of ACHE protein] (PMID 29233033)
- [zinc chloride results in increased abundance of Zinc] inhibits the reaction [[sodium arsenite results in increased abundance of Arsenic] which results in decreased activity of ACHE protein] (PMID 29233033)
- Grape Seed Extract inhibits the reaction [Arsenic results in increased expression of ACTA2 mRNA] (PMID 24348802)
- [sodium arsenite results in increased abundance of Arsenic] which results in decreased expression of ADAM10 mRNA (PMID 38798119)
- [sodium arsenite results in increased abundance of Arsenic] which results in decreased expression of AKAP3 mRNA (PMID 38798119)
- [sodium arsenite results in increased abundance of Arsenic] which results in decreased expression of AKAP3 protein (PMID 38798119)
- [sodium arsenite results in increased abundance of Arsenic] which results in decreased expression of AKAP4 mRNA (PMID 38798119)
- [sodium arsenite results in increased abundance of Arsenic] which results in decreased expression of AKAP4 protein (PMID 38798119)
- [sodium arsenite results in increased abundance of Arsenic] which results in decreased expression of AKT mRNA (PMID 37906532)
- [sodium arsenite results in increased abundance of Arsenic] which results in decreased expression of AKT protein (PMID 37906532)
- sulforaphane inhibits the reaction [[sodium arsenite results in increased abundance of Arsenic] which results in decreased expression of AKT mRNA] (PMID 37906532)
- sulforaphane inhibits the reaction [[sodium arsenite results in increased abundance of Arsenic] which results in decreased expression of AKT protein] (PMID 37906532)
- Exenatide inhibits the reaction [[sodium arsenite results in increased abundance of Arsenic] which results in decreased phosphorylation of AKT1 protein] (PMID 39657381)
- [sodium arsenite results in increased abundance of Arsenic] which results in decreased phosphorylation of AKT1 protein (PMID 39657381)
- [sodium arsenite results in increased abundance of Arsenic] which results in decreased expression of AKT2 mRNA (PMID 36822304)
- zingerone inhibits the reaction [[sodium arsenite results in increased abundance of Arsenic] which results in decreased expression of AKT2 mRNA] (PMID 36822304)
- [Arsenic co-treated with Cadmium] results in decreased activity of ALAD protein (PMID 21034764)
- [Arsenic co-treated with Lead co-treated with Cadmium] results in decreased activity of ALAD protein (PMID 21034764)
- [Arsenic co-treated with Lead] results in decreased activity of ALAD protein (PMID 21034764, 22354675)
- [Curcumin co-treated with Chitosan analog] inhibits the reaction [Arsenic results in decreased activity of ALAD protein] (PMID 22704994)
- Curcumin inhibits the reaction [Arsenic results in decreased activity of ALAD protein] (PMID 22704994)
- diallyl trisulfide inhibits the reaction [Arsenic results in decreased activity of ALAD protein] (PMID 25062976)
- Selenium inhibits the reaction [Arsenic results in decreased activity of ALAD protein] (PMID 20587388)
- [Arsenic co-treated with quinalphos] results in decreased expression of ALB protein (PMID 32270456)
- [Lead co-treated with Cadmium co-treated with Mercury co-treated with Arsenic] results in decreased expression of ALB protein (PMID 37676925)
- [Selenium co-treated with Zinc] inhibits the reaction [[Lead co-treated with Cadmium co-treated with Mercury co-treated with Arsenic] results in decreased expression of ALB protein] (PMID 37676925)
- Selenium inhibits the reaction [[Lead co-treated with Cadmium co-treated with Mercury co-treated with Arsenic] results in decreased expression of ALB protein] (PMID 37676925)
- Zinc inhibits the reaction [[Lead co-treated with Cadmium co-treated with Mercury co-treated with Arsenic] results in decreased expression of ALB protein] (PMID 37676925)
- [Arsenic co-treated with Cadmium co-treated with Lead] promotes the reaction [BACE1 protein results in increased metabolism of APP protein] (PMID 25288670)
- [Arsenic co-treated with Cadmium co-treated with Lead] promotes the reaction [PSEN1 protein results in increased metabolism of APP protein] (PMID 25288670)
- [Arsenic co-treated with Cadmium co-treated with Lead] results in increased expression of APP protein alternative form (PMID 25288670)
- Arsenic promotes the reaction [Cadmium results in increased expression of APP protein] (PMID 25288670)
- Arsenic promotes the reaction [Lead results in increased expression of APP protein alternative form] (PMID 25288670)
- AS3MT protein affects the methylation of Arsenic (PMID 20949432)
- AS3MT protein results in increased methylation of Arsenic (PMID 15025511, 15808521, 16102566)
- Aurothioglucose inhibits the reaction [AS3MT protein results in increased methylation of Arsenic] (PMID 15025511)
- Dithiothreitol promotes the reaction [AS3MT protein results in increased methylation of Arsenic] (PMID 15025511)
- tris(2-carboxyethyl)phosphine promotes the reaction [AS3MT protein results in increased methylation of Arsenic] (PMID 15025511)
- Acetylcysteine inhibits the reaction [[sodium arsenite results in increased abundance of Arsenic] which results in increased expression of BAX mRNA] (PMID 32402895)
- Apigenin inhibits the reaction [[Arsenic Trioxide results in increased abundance of Arsenic] which results in increased expression of BAX protein] (PMID 37730986)
- [Arsenic Trioxide results in increased abundance of Arsenic] which results in increased expression of BAX protein (PMID 37730986)
- fisetin inhibits the reaction [Arsenic results in increased expression of BAX mRNA] (PMID 36813806)
- nobiletin inhibits the reaction [Arsenic results in increased expression of BAX protein] (PMID 36850985)
- [sodium arsenite results in increased abundance of Arsenic] which results in increased expression of BAX mRNA (PMID 32402895, 36822304)
- [sodium arsenite results in increased abundance of Arsenic] which results in increased expression of BAX protein (PMID 36822304, 39693001)
- Succimer inhibits the reaction [[sodium arsenite results in increased abundance of Arsenic] which results in increased expression of BAX mRNA] (PMID 32402895)
- zingerone inhibits the reaction [[sodium arsenite results in increased abundance of Arsenic] which results in increased expression of BAX mRNA] (PMID 36822304)
- zingerone inhibits the reaction [[sodium arsenite results in increased abundance of Arsenic] which results in increased expression of BAX protein] (PMID 36822304)
- Acetylcysteine inhibits the reaction [[sodium arsenite results in increased abundance of Arsenic] which results in decreased expression of BCL2 mRNA] (PMID 32402895)
- Apigenin inhibits the reaction [[Arsenic Trioxide results in increased abundance of Arsenic] which results in decreased expression of BCL2 protein] (PMID 37730986)
- [Arsenic Trioxide results in increased abundance of Arsenic] which results in decreased expression of BCL2 protein (PMID 37730986)
- fisetin inhibits the reaction [Arsenic results in decreased expression of BCL2 mRNA] (PMID 36813806)
- [Lead co-treated with Manganese co-treated with Cadmium co-treated with Arsenic] results in decreased expression of BCL2 mRNA (PMID 32246071)
- nobiletin inhibits the reaction [Arsenic results in decreased expression of BCL2 protein] (PMID 36850985)
- [sodium arsenite results in increased abundance of Arsenic] which results in decreased expression of BCL2 mRNA (PMID 32402895, 36822304)
- [sodium arsenite results in increased abundance of Arsenic] which results in decreased expression of BCL2 protein (PMID 36822304, 39693001)
- [Streptozocin co-treated with Arsenic] results in decreased expression of BCL2 mRNA (PMID 32246071)
- [Streptozocin co-treated with Lead co-treated with Manganese co-treated with Cadmium co-treated with Arsenic] results in decreased expression of BCL2 mRNA (PMID 32246071)
- Succimer inhibits the reaction [[sodium arsenite results in increased abundance of Arsenic] which results in decreased expression of BCL2 mRNA] (PMID 32402895)
- zingerone inhibits the reaction [[sodium arsenite results in increased abundance of Arsenic] which results in decreased expression of BCL2 mRNA] (PMID 36822304)
- zingerone inhibits the reaction [[sodium arsenite results in increased abundance of Arsenic] which results in decreased expression of BCL2 protein] (PMID 36822304)
- BDNF protein inhibits the reaction [Arsenic results in decreased phosphorylation of NTRK2 protein] (PMID 28903487)
- BDNF protein inhibits the reaction [Arsenic results in increased cleavage of and results in increased activity of CASP3 protein] (PMID 28903487)
- BDNF protein inhibits the reaction [Arsenic results in increased cleavage of PARP1 protein] (PMID 28903487)
- Melatonin inhibits the reaction [[sodium arsenite results in increased abundance of Arsenic] which results in increased expression of BECN1 protein] (PMID 35598369, 38229313)
- [[sodium arsenite results in increased abundance of Arsenic] co-treated with [Sodium Fluoride results in increased abundance of Fluorides]] results in increased expression of BECN1 protein (PMID 31844926)
- [sodium arsenite results in increased abundance of Arsenic] which results in increased expression of BECN1 mRNA (PMID 36822304)
- [sodium arsenite results in increased abundance of Arsenic] which results in increased expression of BECN1 protein (PMID 31844926, 35598369, 38229313)
- zingerone inhibits the reaction [[sodium arsenite results in increased abundance of Arsenic] which results in increased expression of BECN1 mRNA] (PMID 36822304)
- Melatonin inhibits the reaction [[sodium arsenite results in increased abundance of Arsenic] which results in decreased expression of BIRC5 protein] (PMID 38229313)
- [sodium arsenite results in increased abundance of Arsenic] which results in decreased expression of BIRC5 protein (PMID 38229313)
- Melatonin inhibits the reaction [[sodium arsenite results in increased abundance of Arsenic] which results in increased expression of BNIP3 protein] (PMID 35598369)
- [sodium arsenite results in increased abundance of Arsenic] which results in increased expression of BNIP3 protein (PMID 35598369)
- mecobalamin inhibits the reaction [[sodium arsenite results in increased abundance of Arsenic] which results in increased expression of CAPN1 protein] (PMID 33739591)
- [sodium arsenite results in increased abundance of Arsenic] which results in increased expression of CAPN1 protein (PMID 33739591)
- N-(1,2,3,5,6,7-hexahydro-S-indacen-4-ylcarbamoyl)-4-(2-hydroxy-2-propanyl)-2-furansulfonamide inhibits the reaction [[sodium arsenite results in increased abundance of Arsenic] which results in increased cleavage of CASP1 protein] (PMID 39657381)
- [sodium arsenite results in increased abundance of Arsenic] which results in increased cleavage of CASP1 protein (PMID 38056122, 39657381)
- [sodium arsenite results in increased abundance of Arsenic] which results in increased expression of and results in increased cleavage of CASP1 protein (PMID 39657381)
- 4,4',4''-(4-propyl-((1)H)-pyrazole-1,3,5-triyl) tris-phenol inhibits the reaction [[sodium arsenite results in increased abundance of Arsenic] which results in increased cleavage of CASP3 protein] (PMID 35993674)
- Arsenic results in increased cleavage of and results in increased activity of CASP3 protein (PMID 28903487)
- Ascorbic Acid inhibits the reaction [Arsenic results in increased activity of CASP3 protein] (PMID 24295472)
- diallyl trisulfide inhibits the reaction [Arsenic results in increased activity of CASP3 protein] (PMID 24295472, 25062976)
- fisetin inhibits the reaction [Arsenic results in increased expression of CASP3 mRNA] (PMID 36813806)
- IL1RN protein inhibits the reaction [[sodium arsenite results in increased abundance of Arsenic] which results in increased cleavage of CASP3 protein] (PMID 35993674)
- [Lead co-treated with Cadmium co-treated with Mercury co-treated with Arsenic] results in increased expression of CASP3 protein (PMID 37676925)
- [Lead co-treated with Manganese co-treated with Cadmium co-treated with Arsenic] results in increased expression of CASP3 mRNA (PMID 32246071)
- Lithium Chloride inhibits the reaction [[sodium arsenite results in increased abundance of Arsenic] which results in increased cleavage of CASP3 protein] (PMID 35993674)
- Melatonin inhibits the reaction [[sodium arsenite results in increased abundance of Arsenic] which results in increased cleavage of CASP3 protein] (PMID 38229313)
- Melatonin inhibits the reaction [[sodium arsenite results in increased abundance of Arsenic] which results in increased expression of and results in increased cleavage of CASP3 protein] (PMID 35598369)
- nobiletin inhibits the reaction [Arsenic results in increased expression of CASP3 protein] (PMID 36850985)
- NOG protein inhibits the reaction [Arsenic results in increased cleavage of CASP3 protein] (PMID 28903487)
- [Selenium co-treated with Zinc] inhibits the reaction [[Lead co-treated with Cadmium co-treated with Mercury co-treated with Arsenic] results in increased expression of CASP3 protein] (PMID 37676925)
- Selenium inhibits the reaction [[Lead co-treated with Cadmium co-treated with Mercury co-treated with Arsenic] results in increased expression of CASP3 protein] (PMID 37676925)
- [sodium arsenate results in increased abundance of Arsenic] which results in increased activity of CASP3 protein (PMID 36947368)
- [sodium arsenite results in increased abundance of Arsenic] which results in increased cleavage of CASP3 protein (PMID 35993674, 38229313, 39693001)
- [sodium arsenite results in increased abundance of Arsenic] which results in increased expression of and results in increased cleavage of CASP3 protein (PMID 35598369)
- [sodium arsenite results in increased abundance of Arsenic] which results in increased expression of CASP3 mRNA (PMID 36822304)
- [Sodium Fluoride co-treated with [sodium arsenate results in increased abundance of Arsenic]] results in increased activity of CASP3 protein (PMID 36947368)
- Sodium Fluoride inhibits the reaction [[sodium arsenate results in increased abundance of Arsenic] which results in increased activity of CASP3 protein] (PMID 36947368)
- staurosporine aglycone inhibits the reaction [NOG protein inhibits the reaction [Arsenic results in increased cleavage of CASP3 protein]] (PMID 28903487)
- [Streptozocin co-treated with Arsenic] results in increased expression of CASP3 mRNA (PMID 32246071)
- [Streptozocin co-treated with Lead co-treated with Manganese co-treated with Cadmium co-treated with Arsenic] results in increased expression of CASP3 mRNA (PMID 32246071)
- Zinc inhibits the reaction [[Lead co-treated with Cadmium co-treated with Mercury co-treated with Arsenic] results in increased expression of CASP3 protein] (PMID 37676925)
- zingerone inhibits the reaction [[sodium arsenite results in increased abundance of Arsenic] which results in increased expression of CASP3 mRNA] (PMID 36822304)
- nobiletin inhibits the reaction [Arsenic results in increased expression of CASP9 protein] (PMID 36850985)
- Acetaminophen promotes the reaction [Arsenic results in decreased activity of CAT protein] (PMID 21219961, 22120977)
- Acetylcysteine inhibits the reaction [[sodium arsenite results in increased abundance of Arsenic] which results in decreased activity of CAT protein] (PMID 32402895)
- Apigenin inhibits the reaction [[Arsenic Trioxide results in increased abundance of Arsenic] which results in decreased activity of CAT protein] (PMID 37730986)
- Apigenin inhibits the reaction [[Arsenic Trioxide results in increased abundance of Arsenic] which results in increased activity of CAT protein] (PMID 37730986)
- [Arsenic co-treated with Cadmium co-treated with Lead co-treated with Mercury co-treated with Chromium co-treated with Nickel co-treated with Manganese co-treated with Iron] results in decreased activity of CAT protein (PMID 17176674)
- [Arsenic co-treated with quinalphos] results in decreased activity of CAT protein (PMID 32270456)
- [Arsenic Trioxide results in increased abundance of Arsenic] which results in decreased activity of CAT protein (PMID 37730986)
- [Arsenic Trioxide results in increased abundance of Arsenic] which results in increased activity of CAT protein (PMID 37730986)
- Ascorbic Acid inhibits the reaction [Arsenic results in decreased activity of CAT protein] (PMID 24295472)
- [Curcumin co-treated with Chitosan analog] inhibits the reaction [Arsenic results in decreased activity of CAT protein] (PMID 22704994)
- Curcumin inhibits the reaction [Arsenic results in decreased activity of CAT protein] (PMID 22704994)
- diallyl trisulfide inhibits the reaction [Arsenic results in decreased activity of CAT protein] (PMID 24295472, 25062976)
- ferulic acid inhibits the reaction [[sodium arsenite results in increased abundance of Arsenic] which results in decreased activity of CAT protein] (PMID 31584213)
- fisetin inhibits the reaction [Arsenic results in decreased activity of CAT protein] (PMID 36813806)
- [Lead co-treated with Cadmium co-treated with Mercury co-treated with Arsenic] results in decreased expression of CAT protein (PMID 37676925)
- Melatonin inhibits the reaction [[sodium arsenite results in increased abundance of Arsenic] which results in decreased activity of CAT protein] (PMID 38229313)
- nobiletin inhibits the reaction [Arsenic results in decreased activity of CAT protein] (PMID 36850985)
- Plant Extracts inhibits the reaction [Arsenic results in decreased activity of CAT protein] (PMID 30324125)
- [Selenium co-treated with Zinc] inhibits the reaction [[Lead co-treated with Cadmium co-treated with Mercury co-treated with Arsenic] results in decreased expression of CAT protein] (PMID 37676925)
- Selenium inhibits the reaction [[Lead co-treated with Cadmium co-treated with Mercury co-treated with Arsenic] results in decreased expression of CAT protein] (PMID 37676925)
- Silybin inhibits the reaction [Arsenic results in decreased activity of CAT protein] (PMID 22229868)
- [[sodium arsenite results in increased abundance of Arsenic] co-treated with [Sodium Fluoride results in increased abundance of Fluorides]] results in decreased activity of CAT protein (PMID 33609566)
- [sodium arsenite results in increased abundance of Arsenic] which affects the activity of CAT protein (PMID 33127376, 33171135, 36757007)
- [sodium arsenite results in increased abundance of Arsenic] which affects the expression of CAT mRNA (PMID 36757007)
- [sodium arsenite results in increased abundance of Arsenic] which results in decreased activity of CAT protein (PMID 31584213, 32402895, 36822304)
- [sodium arsenite results in increased abundance of Arsenic] which results in increased expression of CAT mRNA (PMID 33127376)
- Succimer inhibits the reaction [[sodium arsenite results in increased abundance of Arsenic] which results in decreased activity of CAT protein] (PMID 32402895)
- sulforaphane inhibits the reaction [[sodium arsenite results in increased abundance of Arsenic] which results in decreased activity of CAT protein] (PMID 37906532)
- Zinc inhibits the reaction [[Lead co-treated with Cadmium co-treated with Mercury co-treated with Arsenic] results in decreased expression of CAT protein] (PMID 37676925)
- zingerone inhibits the reaction [[sodium arsenite results in increased abundance of Arsenic] which results in decreased activity of CAT protein] (PMID 36822304)
- [sodium arsenite results in increased abundance of Arsenic] which results in decreased expression of CATSPER3 mRNA (PMID 38798119)
- [sodium arsenite results in increased abundance of Arsenic] which results in decreased expression of CATSPER3 protein (PMID 38798119)
- Grape Seed Extract inhibits the reaction [Arsenic results in increased expression of CCN2 mRNA] (PMID 24348802)
- [sodium arsenite results in increased abundance of Arsenic] which results in increased expression of CGAS protein (PMID 39693001)
- [sodium arsenite results in increased abundance of Arsenic] which affects the expression of COL1A1 mRNA (PMID 38798119)
- [sodium arsenite results in increased abundance of Arsenic] which results in increased expression of COL1A1 protein (PMID 37999580)
- Grape Seed Extract inhibits the reaction [Arsenic results in increased expression of CYBB protein] (PMID 24348802)
- fisetin inhibits the reaction [Arsenic results in decreased expression of CYP11A1 mRNA] (PMID 36813806)
- fisetin inhibits the reaction [Arsenic results in decreased expression of CYP17A1 mRNA] (PMID 36813806)
- Arsenic inhibits the reaction [Acetaminophen results in increased activity of CYP2E1 protein] (PMID 19932728)
- Arsenic inhibits the reaction [Acetaminophen results in increased activity of CYP3A4 protein] (PMID 19932728)
- ferulic acid inhibits the reaction [[sodium arsenite results in increased abundance of Arsenic] which results in decreased expression of DES protein] (PMID 31584213)
- [sodium arsenite results in increased abundance of Arsenic] which results in decreased expression of DES protein (PMID 31584213)
- Arsenic affects the reaction [Triiodothyronine results in increased expression of DIO1 mRNA] (PMID 18288313)
- [sodium arsenite results in increased abundance of Arsenic] which results in decreased expression of DNAH5 mRNA (PMID 38798119)
- [sodium arsenite results in increased abundance of Arsenic] which results in decreased expression of DNALI1 mRNA (PMID 38798119)
- [sodium arsenite results in increased abundance of Arsenic] which results in decreased expression of DNALI1 protein (PMID 38798119)
- [sodium arsenite results in increased abundance of Arsenic] which results in decreased expression of DPY19L2 mRNA (PMID 38798119)
- [sodium arsenite results in increased abundance of Arsenic] which results in decreased expression of DPY19L2 protein (PMID 38798119)
- 4,4',4''-(4-propyl-((1)H)-pyrazole-1,3,5-triyl) tris-phenol inhibits the reaction [[sodium arsenite results in increased abundance of Arsenic] which results in decreased expression of ESR1 protein] (PMID 35993674)
- Acetylcysteine inhibits the reaction [[sodium arsenite results in increased abundance of Arsenic] which results in decreased expression of ESR1 protein] (PMID 32402895)
- IL1RN protein inhibits the reaction [[sodium arsenite results in increased abundance of Arsenic] which results in decreased expression of ESR1 protein] (PMID 35993674)
- [sodium arsenite results in increased abundance of Arsenic] which results in decreased expression of ESR1 mRNA (PMID 35993674)
- [sodium arsenite results in increased abundance of Arsenic] which results in decreased expression of ESR1 protein (PMID 32402895, 35993674)
- Succimer inhibits the reaction [[sodium arsenite results in increased abundance of Arsenic] which results in decreased expression of ESR1 protein] (PMID 32402895)
- [Arsenic co-treated with Estradiol co-treated with Triiodothyronine] results in decreased expression of ESR2 mRNA (PMID 27338438)
- [bisphenol A co-treated with Zearalenone co-treated with Arsenic co-treated with enzacamene co-treated with Estradiol co-treated with Triiodothyronine] results in decreased expression of ESR2 mRNA (PMID 27338438)
- [bisphenol A co-treated with Zearalenone co-treated with Arsenic co-treated with enzacamene] results in increased expression of ESR2 mRNA (PMID 27338438)
- [sodium arsenite results in increased abundance of Arsenic] which results in decreased expression of FCGR2B mRNA (PMID 37999580)
- [sodium arsenite results in increased abundance of Arsenic] which results in decreased expression of FCGR2B protein (PMID 37999580)
- Grape Seed Extract inhibits the reaction [Arsenic results in increased expression of FN1 mRNA] (PMID 24348802)
- [sodium arsenite results in increased abundance of Arsenic] which results in decreased expression of FOXO1 mRNA (PMID 36822304)
- zingerone inhibits the reaction [[sodium arsenite results in increased abundance of Arsenic] which results in decreased expression of FOXO1 mRNA] (PMID 36822304)
- fisetin inhibits the reaction [Arsenic results in decreased expression of FSHB protein] (PMID 36813806)
- [sodium arsenite results in increased abundance of Arsenic] which results in decreased expression of FSHB protein (PMID 38798119)
- [sodium arsenite results in increased abundance of Arsenic] which results in decreased expression of FSIP2 mRNA (PMID 38798119)
- diallyl trisulfide inhibits the reaction [Arsenic results in decreased activity of G6PD protein] (PMID 25062976)
- Silybin inhibits the reaction [Arsenic results in decreased activity of G6PD protein] (PMID 22229868)
- [sodium arsenite results in increased abundance of Arsenic] which results in decreased expression of GABRA1 mRNA (PMID 39079579)
- Exenatide inhibits the reaction [[sodium arsenite results in increased abundance of Arsenic] which results in decreased expression of GCK protein] (PMID 39657381)
- N-(1,2,3,5,6,7-hexahydro-S-indacen-4-ylcarbamoyl)-4-(2-hydroxy-2-propanyl)-2-furansulfonamide inhibits the reaction [[sodium arsenite results in increased abundance of Arsenic] which results in decreased expression of GCK protein] (PMID 39657381)
- [sodium arsenite results in increased abundance of Arsenic] which results in decreased expression of GCK protein (PMID 39657381)
- [sodium arsenite results in increased abundance of Arsenic] which results in increased expression of GFAP protein (PMID 39693001)
- [Buthionine Sulfoximine co-treated with Arsenic] results in decreased expression of GLRX mRNA (PMID 36528894)
